Operon: dppABCDF
Species: Escherichia coli K-12 MG1655
Database: RegulonDB 14.5
Location: 3701864-3707705, reverse strand
Promoter sequences: the transcription start is the capital letter

Genes in order:
1. dppA (b3544): dipeptide ABC transporter periplasmic binding protein
2. dppB (b3543): dipeptide ABC transporter membrane subunit DppB
3. dppC (b3542): dipeptide ABC transporter membrane subunit DppC
4. dppD (b3541): dipeptide ABC transporter ATP binding subunit DppD
5. dppF (b3540): dipeptide ABC transporter ATP binding subunit DppF

Transcription units:
- dppB, dppC, dppD, dppF; activated by [2Fe-2S] cluster. Weak evidence, PMID 37026477.
- dppA, dppB, dppC, dppD, dppF; activated by Nac; repressed by Nac. Weak evidence, PMID 36685725.
- dppA, dppB, dppC, dppD, dppF, from promoter dppAp (sigma70), start -165 from dppA, sequence tggtgtaaatcccggttggctgtattgacgttttcacattctgttgacagattgtaggtcAcgaggggcattttatggagg; activated by IHF; repressed by FNR, GcvB. Strong evidence, PMID 7536291, 33329496.
